DPEP1: innate immunity interactions
Curated in InnateDB. Organism: Homo sapiens.

- KIAA1279 interacts with DPEP1 (physical association). pull down, T cell, embryonic kidney cell line, PMID 16189514; affinity chromatography technology, PMID 16189514